Relations of Homo sapiens RN7SL396P in Comparative Toxicogenomics Database, through Pathway Commons

RN7SL396P is affected by aflatoxin B1 [PMID 32234424].